Pcdha10 (MGI:MGI:1298408)
GO-CAM causal activity model. Organism: Mus musculus.

Other statements:
- Pcdha10 (located in membrane) [direct assay: PMID 15347688]